Caption: . Concept of BCP Synthesis as a Template for In Situ Mesopore Functionalization: (a) Synthetic Pathway Leading to PS-b-P2VP-Si(OEt)3 (4) by Sequential Anionic Polymerization of Styrene and 2-Vinylpyridine Followed by End-Capping and Work-up in the Presence Tetraethoxysilane; (b) Synthetic Strategy Leading to PFS-b-P2VP-Si(OEt)3 (9) by Sequential Anionic Polymerization of 1,1′-Dimethylsilaferrocenophane and 2-Vinylpyridine Followed by End-Capping and Work-Up with Tetraethoxysilane.
Paper: Functional Metalloblock Copolymers for the Preparation and In Situ Functionalization of Porous Silica Films. Nicole Herzog, et al. Langmuir. 2020 Apr 21;36(15):4015-4024. PMC7360126, S1
Pathway figure: Functional Metalloblock Copolymers for the Preparation and In Situ Functionalization of Porous Silica Films
